The TSC/mTOR signaling pathway
Activation of the mTOR Pathway in Sporadic Angiomyolipomas and Other Perivascular Epithelioid Cell Neoplasms. Heidi Kenerson, et al. Hum Pathol. ;38(9):1361-1371. PMC2722219, F1

The TSC/mTOR signaling pathway. A) PI3K-dependent activation of AKT leads to the inhibition of TSC2 activity resulting in an increase in Rheb-GTP level and downstream activation of mTOR, which in turn phosphorylates p70S6K and PHASI to promote protein synthesis. LKB1 phosphorylates AMPK to enhance TSC1/2 inhibition of mTOR. Acting down-stream of Ras, ERK and RSK phosphorylates TSC2 to repress its GAP activity. In a negative feedback loop, p70S6K phosphorylates IRS1 to reduce insulin sensitivity and AKT activity. Tumor suppressor genes that inhibit mTOR activity are in bold. B, C) Simplified versions of the pathway to highlight the functional consequences of the loss of PTEN (B) and TSC1/2 (C) are shown to illustrate the unique difference in AKT activity of the two scenarios. Arrows indicate relative change in activities.

Automatic matches of the figure's words to Homo sapiens gene names (unchecked): PTEN, NF1, TSC2, TSC1, IRS1, RHEB, MTOR
